Curated chemical-gene interactions, Comparative Toxicogenomics Database
Organism: Homo sapiens

The compound binds to protein:
- CHRM4 (PMID 16709648)

Interactions in context:
- WIN 62577 inhibits the reaction [the compound binds to CHRM4 protein] (PMID 16709648)

Compound: heptane-1,7-bis-(dimethyl-3'-phthalimidopropyl)ammonium bromide (MeSH C116689)
